MNXR145432: L-Leucine:tRNA(Leu) ligase (AMP-forming)

Reaction: L-leucine (MNXM1106761) + ATP (MNXM3) + a tRNALeu (MNXM90880) = diphosphate (MNXM11) + AMP (MNXM728294) + L-Leucyl-tRNA (MNXM739507)
Not balanced or not checked.
EC numbers: 6.1.1.4 (leucine--tRNA ligase)

The same reaction in each source database:
- ModelSEED rxn06441 (L-Leucine:tRNA(Leu) ligase (AMP-forming); Leucyl-tRNA synthetase; R03657; leucine--trna ligase): ATP + L-Leucine + tRNA(Leu) = PPi + AMP + H+ + L-Leucyl-tRNA
- ModelSEED rxn30168 (Leucyl-tRNA synthetase, mitochondrial; L-Leucine:tRNA(Leu) ligase (AMP-forming); Leucyl-tRNA synthetase; NAM2; leucine--trna ligase): ATP + L-Leucine + tRNA(Leu) = PPi + AMP + H+ + L-Leucyl-tRNA
